Kinetic measurements of one enzymatic reaction
Trypanosoma brucei: trypanothione synthase (EC 6.3.1.9), tryS (Q8IEX1). Source: Dissecting the catalytic mechanism of Trypanosoma brucei trypanothione synthetase by kinetic analysis and computational modeling (PMID 23814051).
  forward direction

Reaction: ADP <-> pool (SABIO-RK)